Reaction: all-trans-retinol (MNXM1363773) + Acyl-CoA (MNXM729261) = CoA (MNXM727276) + Retinyl ester (MNXM728436)
Not balanced or not checked.
Compounds:
- all-trans-retinol (MNXM1363773; chebi:17336), C20H30O, charge 0, SMILES CC1=C(/C=C/C(C)=C/C=C/C(C)=C/CO)C(C)(C)CCC1
- Acyl-CoA (MNXM729261; seedM:cpd11611), C22H31N7O17P3S*, charge -4, SMILES [*]C(=O)SCCNC(=O)CCNC(=O)[C@H](O)C(C)(C)COP(=O)([O-])OP(=O)([O-])OC[C@H]1O[C@@H](N2C=NC3=C(N)N=CN=C32)[C@H](O)[C@@H]1OP(=O)([O-])[O-]
- CoA (MNXM727276; chebi:57287), C21H32N7O16P3S, charge -4, SMILES CC(C)(COP(=O)([O-])OP(=O)([O-])OC[C@H]1O[C@@H](N2C=NC3=C2N=CN=C3N)[C@H](O)[C@@H]1OP(=O)([O-])[O-])[C@@H](O)C(=O)NCCC(=O)NCCS
- Retinyl ester (MNXM728436; seedM:cpd12018), C21H29O2*, charge 0, SMILES [*]C(=O)OC/C=C(C)/C=C/C=C(C)/C=C/C1=C(C)CCCC1(C)C

The same reaction in each source database:
- ModelSEED: Retinol + Acyl-CoA = CoA + Retinyl ester

Names: Acyl-CoA:retinol O-acyltransferase; R02366; retinol O-fatty-acyltransferase
EC numbers: 2.3.1.76 (retinol O-fatty-acyltransferase)
Source identifiers: ModelSEED rxn06160
MetaNetX MNXR147636
